SAM-SAH regulon
Sulfitobacter sp. EE-36, RegPrecise 3

Biological process: Methionine metabolism
Effector: S-adenosylmethionine; S-adenosylhomocysteine
Regulator family: RF01727
Regulog: SAM-SAH - Rhodobacterales
Regulator type: RNA regulatory element
Size: 1 genes in 1 operons
Method: comparative genomics reconstruction; positions are relative to the first gene's start codon

Regulated operons:
Operon metK
  Element: TAATCGGCCACAACG... at -53 (score 55.9)
  metK (EE36_03448): S-adenosylmethionine synthetase (EC 2.5.1.6)
